Functional interaction network analysis by GeneMANIA of candidate mouse and human genes related to brain metastasis
RNA Sequencing Analysis Reveals Interactions between Breast Cancer or Melanoma Cells and the Tissue Microenvironment during Brain Metastasis. Ryo Sato, et al. Biomed Res Int. 2017;2017:8032910. PMC5292181, F5

Functional interaction network analysis by GeneMANIA of candidate mouse and human genes related to brain metastasis. Constructed network pathway for the six and four genes identified in human cancer cells and mouse stromal cells, respectively. Up to 20 of the most related genes and 20 of the most related attributes are shown.

Candidate Homo sapiens genes, from OCR of the figure and alias matching: FKBP5, MCM2, PLLP, HTR2A, TPH2, POLE2, TMEM150B, TIMELESS, ESR1, CXCL12, ATAD2, UCN, CXCR4, TNFRSF4, PIK3CG, RDX, POLE, TTC28, TNFSF4, THOC7, MSR1, SLC25A13, VCAM1, SLC7A11, PTPRQ, SLC8A2, CDH5
Candidate Mus musculus genes, from OCR of the figure and alias matching: Fkbp5, Mcm2, Pllp, Htr2a, Tph2, Pole2, Tmem150b, Timeless, Esr1, Cxcl12, Atad2, Ucn, Cxcr4, Tnfrsf4, Pik3cg, Rdx, Pole, Ttc28, Tnfsf4, Thoc7, Sspo, Msr1, Slc25a13, Vcam1, Slc7a11, Ptprq, Dsg1a, Slc8a2, Cdh5
